A human disease entry

Genes:
  TMEM67 (transmembrane protein 67)

Name of this disease: RHYNS syndrome
KEGG disease H02884
Category: Congenital malformation

RHYNS syndrome is a rare autosomal recessive disorder characterized by retinitis pigmentosa, hypopituitarism, nephronophthisis, and mild skeletal dysplasia. It has been reported that mutations in TMEM67 cause RHYNS syndrome. TMEM67 encodes the ciliary Frizzled-like receptor that regulates canonical Wnt/beta-catenin signaling pathway.

Classification:
  Human diseases in ICD-11 classification > 20 Developmental anomalies > Multiple developmental anomalies or syndromes > LD2F  Syndromes with multiple structural anomalies, without predominant body system involvement

Cross-references:
  ICD-11: LD2F.1Y
  MeSH: C537612
  OMIM: 602152

References:
  Brancati F et al. Biallelic variants in the ciliary gene TMEM67 cause RHYNS syndrome. Eur J Hum Genet 26:1266-1271 (2018) doi:10.1038/s41431-018-0183-6
  Di Rocco M et al. Retinitis pigmentosa, hypopituitarism, nephronophthisis, and mild skeletal dysplasia (RHYNS): a new syndrome? PMID:9375913
  Abdelhamed ZA et al. The ciliary Frizzled-like receptor Tmem67 regulates canonical Wnt/beta-catenin signalling in the developing cerebellum via Hoxb5. Sci Rep 9:5446 (2019) doi:10.1038/s41598-019-41940-5
